Organism: Prochlorococcus marinus (strain MIT 9313)

Member: tRNA (guanine-N(7)-)-methyltransferase, gene trmB (PMT_1820), UniProt Q7V4W7, EC 2.1.1.33
  guanosine(46) in tRNA + S-adenosyl-L-methionine = N(7)-methylguanosine(46) in tRNA + S-adenosyl-L-homocysteine [RHEA:42708]
  Function: Catalyzes the formation of N(7)-methylguanine at position 46 (m7G46) in tRNA.
  Evidence for the pathway: by sequence model

Pathway: N(7)-methylguanine-tRNA biosynthesis (trna modification) in Prochlorococcus marinus (strain MIT 9313).
